2,2',3-Trihydroxy-3'-methoxy-5,5'-dicarboxybiphenyl (cpd19613) in ModelSEED biochemistry

formula C15H10O8, charge -2, mass 320.0; SMILES COc1cc(C(=O)[O-])cc(-c2cc(C(=O)[O-])cc(O)c2O)c1O; InChIKey IOAGJFSRYOGIAF-UHFFFAOYSA-L

Synonyms: 2,2',3-trihydroxy-3'-methoxy-5,5'-dicarboxybiphenyl(2-); 5,6,6'-trihydroxy-5'-methoxy[biphenyl]-3,3'-dicarboxylate; 5,6,6'-trihydroxy-5'-methoxy[biphenyl]-3,3'-dicarboxylate(2-); OH-DDVA

KEGG C18348; MetaCyc CPD-11860; ChEBI 141402

Formed in:
- NADPH + O2 + H+ + 5,5'-Dehydrodivanillate => H2O + NADP + Formaldehyde + 2,2',3-Trihydroxy-3'-methoxy-5,5'-dicarboxybiphenyl (rxn16135)
- NADH + O2 + H+ + 5,5'-Dehydrodivanillate => H2O + NAD + Formaldehyde + 2,2',3-Trihydroxy-3'-methoxy-5,5'-dicarboxybiphenyl (rxn21200)
Consumed in:
- O2 + 2,2',3-Trihydroxy-3'-methoxy-5,5'-dicarboxybiphenyl => H+ + 4-[2-(5-Carboxy-2-hydroxy-3-methoxyphenyl)-2-oxoethylidene]-2-hydroxy-2-pentenedioate (rxn16136)